# S100A16
Organism: Homo sapiens

Complexes listed under this subunit:
- S100A16 x2 [PDB; PDB:2l51, PDB:2l50, PDB:3nxa]